Phosphatidylethanolamine biosynthesis in Stutzerimonas stutzeri (strain A1501) (Pseudomonas stutzeri)

Class: Phospholipid metabolism

Sub-pathway: phosphatidylethanolamine from CDP-diacylglycerol
Step 2 of 2: Phosphatidylserine decarboxylase proenzyme, gene psd (PST_3800), UniProt A4VR22, EC 4.1.1.65
  a 1,2-diacyl-sn-glycero-3-phospho-L-serine + H(+) = a 1,2-diacyl-sn-glycero-3-phosphoethanolamine + CO2 [RHEA:20828]
  Cofactors: pyruvate
  Location: Cell membrane; Peripheral membrane protein
  Evidence for the pathway: by sequence model
